A KEGG ortholog group

Pathways:
* Photosynthesis - antenna proteins (map00196)
* Metabolic pathways (map01100)

Functional classification:
* KEGG Orthology (KO) > Brite Hierarchies > Protein families: metabolism > Photosynthesis proteins
* Enzymes > 4. Lyases > 4.4  Carbon-sulfur lyases > 4.4.1  Carbon-sulfur lyases (only sub-subclass identified to date) > 4.4.1.32  C-phycocyanin alpha-cysteine-84 phycocyanobilin lyase
* Photosynthesis proteins > Antenna proteins > Phycobilisome - Cyanobacteria, Red alga [OT] > Phycocyanin (PC)

The ortholog described above: phycocyanobilin lyase subunit beta
KEGG ortholog K02289
Symbol: cpcF
EC: 4.4.1.32

Genes in model organisms:
* Synechocystis sp. PCC 6803: cpcF

References:
* Bhalerao RP et al. Cloning of the cpcE and cpcF genes from Synechococcus sp. PCC 6301 and their inactivation in Synechococcus sp. PCC 7942. Plant Mol Biol 26:313-26 (1994) PMID:7524727
